Organism: Staphylococcus aureus (strain COL)

Sub-pathway: L-glutamate 5-semialdehyde from L-ornithine
Step 1 of 1: Ornithine aminotransferase 1, gene rocD1 (SACOL0170), UniProt Q5HJI8, EC 2.6.1.13
  a 2-oxocarboxylate + L-ornithine = L-glutamate 5-semialdehyde + an L-alpha-amino acid [RHEA:13877]
  Cofactors: pyridoxal 5'-phosphate
  Location: Cytoplasm
  Function: Catalyzes the interconversion of ornithine to glutamate semialdehyde.
  Evidence for the pathway: by sequence model
Step 1 of 1: Ornithine aminotransferase 2, gene rocD2 (SACOL0960), UniProt Q5HHC8, EC 2.6.1.13
  a 2-oxocarboxylate + L-ornithine = L-glutamate 5-semialdehyde + an L-alpha-amino acid [RHEA:13877]
  Cofactors: pyridoxal 5'-phosphate
  Location: Cytoplasm
  Function: Catalyzes the interconversion of ornithine to glutamate semialdehyde.
  Evidence for the pathway: by sequence model

Sub-pathway: L-proline from L-glutamate 5-semialdehyde
Step 1 of 1: Pyrroline-5-carboxylate reductase, gene proC (SACOL1546), UniProt Q5HFR9, EC 1.5.1.2
  L-proline + NADP(+) = (S)-1-pyrroline-5-carboxylate + NADPH + 2 H(+) [RHEA:14109]
  L-proline + NAD(+) = (S)-1-pyrroline-5-carboxylate + NADH + 2 H(+) [RHEA:14105]
  Location: Cytoplasm
  Evidence for the pathway: by sequence model

Pathway: L-proline biosynthesis (amino-acid biosynthesis) in Staphylococcus aureus (strain COL).
